MNXR95149: Aminoacetone:oxygen oxidoreductase(deaminating)(flavin-containing)

Reaction: aminoacetone (MNXM1106) + O2 (MNXM735438) + H2O (WATER) = methylglyoxal (MNXM310) + NH4(+) (MNXM729302) + H2O2 (MNXM732620)
Mass and charge balanced.
Compounds:
- aminoacetone (MNXM1106; chebi:58320), C3H8NO, charge 1, SMILES CC(=O)C[NH3+]
- O2 (MNXM735438; chebi:15379), O2, charge 0, SMILES O=O
- H2O (WATER; mnx:WATER), H2O, charge 0, SMILES [H]O[H]
- methylglyoxal (MNXM310; chebi:17158), C3H4O2, charge 0, SMILES CC(=O)C=O
- NH4(+) (MNXM729302; chebi:28938), H4N, charge 1, SMILES [H][N+]([H])([H])[H]
- H2O2 (MNXM732620; chebi:16240), H2O2, charge 0, SMILES [H]OO[H]
EC numbers: 1.4.3.21 (primary-amine oxidase); 1.4.3.4 (monoamine oxidase); 1.4.3.6 (Transferred entry: 1.4.3.21 and 1.4.3.22)

The same reaction in each source database:
- BiGG AACTOOR (Aminoacetone:oxygen oxidoreductase(deaminating)(flavin-containing)): Hydrogen peroxide + Methylglyoxal + Ammonium = Aminoacetone + H2O H2O + O2 O2
- BiGG AMO (Amine oxidase, glyoxysomal): Hydrogen peroxide + Ammonium + Methylglyoxal = H2O H2O + H+ + O2 O2 + Aminoacetone
- KEGG R02529 (aminoacetone:oxygen oxidoreductase(deaminating)): Aminoacetone + H2O + Oxygen <=> Methylglyoxal + Ammonia + Hydrogen peroxide
- MetaCyc AMACETOXID-RXN: aminoacetone + H2O + dioxygen => methylglyoxal + ammonium + hydrogen peroxide
- Rhea 28186: aminoacetone + O2 + H2O = methylglyoxal + H2O2 + NH4(+)
- ModelSEED rxn01833 (aminoacetone:oxygen oxidoreductase(deaminating); Aminoacetone:oxygen oxidoreductase(deaminating)(flavin-containing); R02529; amine oxidase): H2O + O2 + Aminoacetone = NH3 + H2O2 + 2-Oxopropanal
- ModelSEED rxn19149 (AMACETOXID-RXN.p; Aminoacetone:oxygen oxidoreductase(deaminating)(flavin-containing); amine oxidase; aminoacetone:oxygen oxidoreductase(deaminating)): H2O + O2 + Aminoacetone = NH3 + H2O2 + 2-Oxopropanal
- ModelSEED rxn29982 (Aminoacetone:oxygen oxidoreductase(deaminating)(flavin-containing); AACTOOR; amine oxidase; aminoacetone:oxygen oxidoreductase(deaminating)): H2O + O2 + Aminoacetone = NH3 + H2O2 + 2-Oxopropanal
- ModelSEED rxn33386 (aminoacetone:oxygen oxidoreductase(deaminating); Aminoacetone:oxygen oxidoreductase(deaminating)(flavin-containing); amine oxidase; rxn719_x): H2O + O2 + Aminoacetone = NH3 + H2O2 + 2-Oxopropanal
- ModelSEED rxn35209 (amine oxidase, glyoxysomal; Aminoacetone:oxygen oxidoreductase(deaminating)(flavin-containing); R_AMO; amine oxidase; aminoacetone:oxygen oxidoreductase(deaminating)): H2O + O2 + Aminoacetone = NH3 + H2O2 + 2-Oxopropanal
- VMH AACTOOR: Water + O2 + ammonioacetone => Hydrogen peroxide + Ammonium + methylglyoxal
